Glycerol degradation via glycerol kinase pathway in Escherichia coli (strain ATCC 8739 / DSM 1576 / NBRC 3972 / NCIMB 8545 / WDCM 00012 / Crooks)

Class: Polyol metabolism

Sub-pathway: sn-glycerol 3-phosphate from glycerol
Step 1 of 1: Glycerol kinase, gene glpK (EcolC_4092), UniProt B1IVF3, EC 2.7.1.30
  glycerol + ATP = sn-glycerol 3-phosphate + ADP + H(+) [RHEA:21644]
  Regulation: Activity of this regulatory enzyme is affected by several metabolites. Allosterically and non-competitively inhibited by fructose 1,6-bisphosphate (FBP) and unphosphorylated phosphocarrier protein EIIA-Glc (III-Glc), an integral component of the bacterial phosphotransferase (PTS) system.
  Function: Key enzyme in the regulation of glycerol uptake and metabolism. Catalyzes the phosphorylation of glycerol to yield sn-glycerol 3-phosphate.
  Evidence for the pathway: by sequence model

Sub-pathway: glycerone phosphate from sn-glycerol 3-phosphate (anaerobic route)
Step 1 of 1: Anaerobic glycerol-3-phosphate dehydrogenase subunit B, gene glpB (EcolC_1409), UniProt B1IXU6, EC 1.1.5.3
  a quinone + sn-glycerol 3-phosphate = dihydroxyacetone phosphate + a quinol [RHEA:18977]
  Cofactors: FMN
  Function: Conversion of glycerol 3-phosphate to dihydroxyacetone. Uses fumarate or nitrate as electron acceptor.
  Evidence for the pathway: by sequence model
